adenosine 5'-tetraphosphate
Homo sapiens, Comparative Toxicogenomics Database, MeSH C017991

Interactions in context:
- NUDT10 protein results in increased metabolism of adenosine 5'-tetraphosphate (PMID 12121577)
- [NUDT10 protein results in increased metabolism of P(1),P(5)-di(adenosine-5'-)pentaphosphate] which results in increased chemical synthesis of adenosine 5'-tetraphosphate (PMID 12121577)
- NUDT11 protein results in increased metabolism of adenosine 5'-tetraphosphate (PMID 12121577)
- [NUDT11 protein results in increased metabolism of P(1),P(5)-di(adenosine-5'-)pentaphosphate] which results in increased chemical synthesis of adenosine 5'-tetraphosphate (PMID 12121577)
